Organism: Homo sapiens
Assembly: Heterododecamer

Components:
PRMT5 (Protein arginine N-methyltransferase 5, UniProt O14744), 4 copies
WDR77 (Methylosome protein WDR77, UniProt Q9BQA1), 4 copies
COPRS (Coordinator of PRMT5 and differentiation stimulator, UniProt Q9NQ92), 4 copies

PDB structures: 4X63, 5c9z, 6CKC, 7BOC
Evidence: biological system reconstruction evidence based on inference from background scientific knowledge used in manual assertion (ECO:0005547)
References: PMID 21081503, PMID 34358446, PMID 33624332

Complex: PRMT5 methylosome complex, COPR5 variant
Complex Portal accession: CPX-8149

Type II arginine methyltransferase which dimethylates substrate proteins by catalyzing a 2-step transfer of 2 methyl groups from 2 S-adenosyl methionine (SAM) cofactor molecules to substrate arginine residues. COPRS recruits PRMT5 to nucleosomes and promotes methylation of arginine residues including H3R8 and H4R3 thus regulating chromatin remodelling.

Properties: PRMT5 and WDR77 form into a stable 4:4 hetero-octameric assembly with the PRMT5 molecules forming a tetramer at the center of the complex, and MEP50 molecules attached to the outer surface. The substrate adaptor protein, COPR5, binds the TIM barrel domain of PRMT5, within a shallow groove created by two short anti-parallel, protruding beta-strands

Gene Ontology: methylosome (GO:0034709); positive regulation of rRNA processing (GO:2000234); protein methyltransferase activity (GO:0008276)